Curated chemical-gene interactions, Comparative Toxicogenomics Database
Organism: organism not stated

The compound results in decreased transport of protein:
- CFTR (PMID 17936375)

The compound results in decreased transport of protein mutant form:
- CFTR (PMID 17936375)

The compound affects the folding of protein:
- RGS4 (PMID 12538649)

The compound results in decreased activity of protein:
- RGS4 (PMID 12538649)

Interactions in context:
- the compound inhibits the reaction [1-Butanol results in decreased expression of and results in decreased secretion of CFTR protein] (PMID 17936375)
- KCNQ3 protein binds to the compound (PMID 34509475)
- the compound inhibits the reaction [Simvastatin results in increased activity of MTOR protein] (PMID 23817226)
- PLD1 protein results in increased chemical synthesis of the compound (PMID 16178010)
- PLD2 protein results in increased chemical synthesis of the compound (PMID 16178010)

Effects on cell and tissue processes:
- the compound inhibits the reaction [Simvastatin results in increased autophagosome assembly], in Coronary Vessels, Muscle Cells, Cells, Cultured (PMID 23817226)

Compound: Phosphatidic Acids (MeSH D010712)
